Curated chemical-gene interactions, Comparative Toxicogenomics Database
Organism: Rattus norvegicus

Interactions in context:
- [the compound analog co-treated with Trinitrobenzenesulfonic Acid] results in increased expression of IL10 mRNA (PMID 19196500)
- [the compound co-treated with Trinitrobenzenesulfonic Acid] results in increased expression of IL10 mRNA (PMID 19196500)
- the compound inhibits the reaction [Trinitrobenzenesulfonic Acid results in increased expression of TNF mRNA] (PMID 19196500)

Effects on cell and tissue processes:
- the compound analog inhibits the reaction [Trinitrobenzenesulfonic Acid inhibits the reaction [Acetylcholine results in increased intestine smooth muscle contraction]], in Ileum (PMID 19196500)
- the compound analog inhibits the reaction [Trinitrobenzenesulfonic Acid inhibits the reaction [Acetylcholine results in increased intestine smooth muscle contraction]], in Jejunum (PMID 19196500)
- the compound inhibits the reaction [Trinitrobenzenesulfonic Acid inhibits the reaction [Acetylcholine results in increased intestine smooth muscle contraction]], in Ileum (PMID 19196500)
- the compound inhibits the reaction [Trinitrobenzenesulfonic Acid inhibits the reaction [Acetylcholine results in increased intestine smooth muscle contraction]], in Jejunum (PMID 19196500)

Compound: iberogast (MeSH C039964)
